BORCS5 (loss of heterozygosity, 12, chromosomal region 1)
Signalling relations curated in SPIKE. Organism: Homo sapiens.

- Interacts with: PUF60 (Y2H) [PMID 16189514]